Relations of Homo sapiens CLEC19A in Comparative Toxicogenomics Database, through Pathway Commons

CLEC19A is affected by S-(1,2-dichlorovinyl)-L-cysteine [PMID 35811015]; benzo[a]pyrene [PMID 22316170, 27901495]; butanal [PMID 26079696]; lipopolysaccharide [PMID 35811015].